A pathway in Homo sapiens.

Interactions (the order is not curated; it follows the arrows of the diagram):
1. KE2262: Neuropathy target esterase, inhibited leads to KE2263: Lysolecithin, increased
2. KE2263: Lysolecithin, increased leads to KE149: Increase, Inflammation
3. KE149: Increase, Inflammation -- [Inflammatory response pathway]
4. KE149: Increase, Inflammation -- [Cytokines and inflammatory response]
5. KE149: Increase, Inflammation leads to KE2265: Oligodendrocyte death, increased
6. KE149: Increase, Inflammation leads to KE2266: Demyelination, increased
7. KE2265: Oligodendrocyte death, increased -- [Apoptosis modulation and signaling]
8. KE2265: Oligodendrocyte death, increased leads to KE2266: Demyelination, increased
9. KE2266: Demyelination, increased leads to KE2267: Delayed neuropathy, increased

This is the pathway: Inhibition of neuropathy target esterase leading to delayed neuropathy via increased inflammation
Homo sapiens pathway, WikiPathways WP5725
Classified as: brain disease pathway; oligodendrocyte

Molecular Adverse Outcome Pathway for AOP 544, " Inhibition of neuropathy target esterase leading to delayed neuropathy via increased inflammation". Key Event nodes and the relationships between them are from AOP-Wiki RDF 97191db (2026-08-01); the green pathway nodes are the molecular pathways mapped to each Key Event and approved in the molAOP Builder (snapshot 2026-08-13).

Linked pathways: Inflammatory response pathway; Apoptosis modulation and signaling; Cytokines and inflammatory response
Notes on components:
- [Inflammatory response pathway]: molAOP Builder mapping: high confidence, other connection; assessment relationship=None, basis=None, specificity=None, coverage=None; approved 2026-04-13T08:09:06.437923
- [Apoptosis modulation and signaling]: molAOP Builder mapping: high confidence, responsive connection; assessment relationship=responsive, basis=known, specificity=includes, coverage=keysteps; approved 2026-08-11T11:56:54.234886
- [Cytokines and inflammatory response]: molAOP Builder mapping: high confidence, other connection; assessment relationship=None, basis=None, specificity=None, coverage=None; approved 2026-03-03T11:59:13.592007
References:
- Martens M et al. (2022) Providing Adverse Outcome Pathways from the AOP-Wiki in a Semantic Web Format to Increase Usability and Accessibility of the Content Appl In Vitro Toxicol. PMID 35388368
- Martens M et al. (2018) Introducing WikiPathways as a Data-Source to Support Adverse Outcome Pathways for Regulatory Risk Assessment of Chemicals and Nanomaterials Front Genet. PMID 30622555